A compound

[Properties]
Formula: C28H34N5O5R. CH4SO3

Name of this compound: Dihydroergotoxine mesylate
KEGG compound C14055
Also called: Dihydroergotoxine mesilate; Ergoloid mesylates

[Comment]
Dihydroergocornine (R = CH(CH3)2)
Dihydroergocristine (R = CH2C6H5)
Dihydro-alpha-ergocryptine (R = CH2CH(CH3)2)
Dihydro-beta-ergocryptine (R = CH(CH3)CH2CH3)
Same as: D02268

[Cross-references]
CAS: 8067-24-1
PubChem: 854293
NIKKAJI: J323.057K
